IL10RA: innate immunity interactions
Curated in InnateDB. Organism: Homo sapiens.

- Complex of 3 interactors (physical association). cross-linking study, PMID 9312047
- IFNAR2 physically interacts with IL10RA (physical interaction). anti bait coimmunoprecipitation, mononuclear cell, peripheral blood mononuclear cell, PMID 9312047
- IL10RA interacts with JAK1 (physical association). pull down, B cell, plasmacytoma cell line, PMID 12133952
- IL10RA physically interacts with IL10 (physical interaction). filter binding, PMID 9568901; affinity chromatography technology, PMID 8120391; x-ray crystallography, PMID 11717514; isothermal titration calorimetry, PMID 10788470; pull down, PMID 7759550; pull down, PMID 11717514; surface plasmon resonance, PMID 15837194; surface plasmon resonance, PMID 20462497